Possible Homo sapiens genes, matched automatically to the figure's text: ERG

Caption: There are three main ERG biosynthetic pathways. (A) Anaerobic biosynthetic pathway, it occurs mainly in Chlorobium limicola, catalyzed by EanA and EanB. (B) Eukaryotic biosynthesis pathway, it occurs mainly in Neurospora crassa, catalyzed by Egt1 and Egt2. (C) Prokaryotic biosynthesis pathway, it occurs mainly in Mycobacterium smegmatis, catalyzed by ﬁve enzymatic steps, involving EgtA, EgtB, EgtC, EgtD, and EgtE
Paper: Ergothioneine biosynthesis: The present state and future prospect. Li Liang, et al. Synth Syst Biotechnol. 2025;10(1). PMC11664081, F6
Pathway figure: There are three main ERG biosynthetic pathways
